Text mining of the figure suggests these Homo sapiens genes: AN, MAPK6, KLF4, SPI1, GATM, RALA, RELA, JUN, CD14, TLR2, SNCA, PTGS2, CCL4, ITGAX, CCL2, RHEB, LTF, TF, CS

Caption: Functional enrichment of combined differentially expressed gene list in severe asthma across all tissues. (A) Gene Ontology (GO) analysis with arbitrary colors assigned to biological GO terms. Defense response and immune system process were assigned the same color owing to a large overlap in genes in these terms. GO terms with false discovery rate (FDR)–corrected P less than 0.05 were collapsed into categories of related terms using REVIGO, where –Log10 P values were considered significant. A red line indicating P less than 0.05 is shown here. (B) Protein interaction network representing the interactions of the protein products of differentially expressed genes. The size of the node is reflective of the number of interactions, and the color key indicates upregulation (red) or downregulation (blue) compared with healthy controls. Triangles, squares, and circles represent BAL, epithelium, and sputum, respectively. Functionally related genes are grouped into colors reflecting their respective GO terms from A. Toll-like receptor signaling Kyoto Encyclopedia of Genes and Genomes pathway (FDR-corrected P < 0.05) is indicated with a dashed line.
Paper: Multitissue Transcriptomics Delineates the Diversity of Airway T Cell Functions in Asthma. Akul Singhania, et al. Am J Respir Cell Mol Biol. 2018 Feb;58(2):261-270. PMC5805998, Figure 3
Pathway figure: Functional enrichment of combined differentially expressed gene list in severe asthma across all tissues
